Organism: Homo sapiens

Ligands in cell-cell communication lists:
- CD244 (Natural killer cell receptor 2B4): listed by NicheNet v2
- SYK (Tyrosine-protein kinase SYK): listed by CellTalkDB; PMID 16938345

Receptor: LAT
Protein name: Linker for activation of T-cells family member 1